MNXR157067: Exchange of ProLeuArg

Reaction: Prolyl-Leucyl-Arginine (MNXM744858) [side 1] = Prolyl-Leucyl-Arginine (MNXM744858) [side 2]
Mass and charge balanced. Transport between compartments.
Compounds:
- Prolyl-Leucyl-Arginine (MNXM744858; biggM:proleuarg), C17H33N6O4, charge 1, SMILES CC(C)C[C@H](NC(=O)C1CCCN1)C(=O)N[C@H](CCCNC(N)=[NH2+])C(=O)O

The same reaction in each source database:
- BiGG EX_proleuarg_e (Exchange of ProLeuArg): Prolyl-Leucyl-Arginine [model boundary] = Prolyl-Leucyl-Arginine [extracellular]
